Organism: Homo sapiens
Source: DIANA-TarBase

Experimentally supported targets (73):
ACTB ADAR AHNAK AKAP12 APP ATP13A3 B4GALT5 BACH1 BAG5 C3orf38 CBLB CCL7 CCT5 COL1A2 CSF3 DNAJC13 EFTUD2 FBXO30 FLNA FXR1 GMNN GREM1 H4C8 IGF2R JAK1
JPT2 KIF11 MAP1B MIER1 NACC1 NAMPTP1 NAV1 NCOA2 NPTN NRP1 OAT PANK1 PDE4DIP PLEC PRKAR1A PRKDC PSMA5 PTX3 RBFOX2 SAT1 SETX SHC1 SKP1 SLC2A3 SLFN5
SLIT2 SLK SOD2 SON SPTAN1 SRP72 STK40 TAGLN2 TARS1 TAX1BP1 THY1 TMX4 TNFRSF10B TNFRSF11B TPM1 TRIM32 TXNIP USP15 WSB2 XRN1 ZNF217 ZNF708 ZNFX1

microRNA: hsa-miR-513c-5p
